Organism: Homo sapiens

Complexes listed under this subunit:
1. [this subunit] x12 [PDB; PDB:2jbm, PDB:4kww, PDB:5ayx, PDB:4kwv, PDB:5ayz, PDB:5ayy]

Subunit: QPRT